numb (ZFIN:ZDB-GENE-060422-1)
Organism: Danio rerio
Type: Gene Ontology causal activity model

Annotated activities:
- numb acts causally upstream of or within primitive erythrocyte differentiation [PMID 21179188]
- numb acts causally upstream of or within determination of left/right symmetry [PMID 29843777]
Other statements:
- numb (located in basolateral plasma membrane) [PMID 16493689]
- numb (located in cytoplasm) [PMID 16493689]
- numb (located in plasma membrane) [PMID 16493689]